Pathway figure: The proposed mechanism for Spred
Paper: Spred2 interaction with the late endosomal protein NBR1 down-regulates fibroblast growth factor receptor signaling. Faraz K. Mardakheh, et al. J Cell Biol. 2009 Oct 19;187(2):265-277. PMC2768835, Figure 7
Possible Homo sapiens genes, matched automatically to the figure's text: MAPK3, MAPK1, RAF1, KRAS, HRAS, MAP2K2, MAP2K1, ARAF, NRAS, BRAF

Caption: Schematic representation of the proposed mechanism for Spred. Via interacting with NBR1, Spred redirects activated receptors to the lysosomal degradation pathway. Down-regulation of downstream signaling can be selective, as those pathways like ERK1/2 that need specific endosomal compartments for efficient activation are affected the most from a shift in the balance between different trafficking routes (e.g., sorting/recycling versus lysosomal).
